Pathway: Phytotoxin biosynthesis
Organism: Alternaria alternata (Alternaria rot fungus) (Torula alternata)

Class: Phytotoxin biosynthesis

Member: Nonribosomal peptide synthetase TES, gene TES, UniProt A0A144KPJ6, EC 6.3.2.-
  Function: Nonribosomal peptide synthetase; part of the gene cluster that mediates the biosynthesis of the phytotoxin tentoxin, an inhibitor the F1-ATPase activity of chloroplasts, resulting in chlorosis in sensitive plants (PubMed:27490569, PubMed:7881545). Tentoxin is a cyclic tetrapeptide that consists of four amino acid residues: glycine (Gly), alanine (Ala), leucine (Leu), and dehydrophenylalanine (DPhe) (PubMed:27490569, PubMed:7881545). In addition, both the Ala and DPhe residues are N-methylated (PubMed:27490569, PubMed:7881545). The nonribosomal peptide synthetase TES assembles tentoxin from the four substrate amino acids (PubMed:27490569). The adenylation domains of each of the 4 modules are responsible for the activation of Gly, Ala, Leu and DPhe, respectively (PubMed:27490569). In addition, the N-methyltransferase domains in the second and fourth modules of TES could be responsible for N-methylation of Ala and DPhe residues (PubMed:27490569). Finally, the condensation domain located in the termination module probably catalyzes the formation of the intramolecular macrocyclization and then the release of tentoxin (PubMed:27490569). The cytochrome P450 monooxygenase TES1 is predicted to be involved in the formation of DPhe (PubMed:27490569).
  Evidence for the pathway: experimental (PMID:27490569)
Member: Cytochrome P450 monooxygenase TES1, gene TES1, UniProt A0A144KPK9, EC 1.-.-.-
  Cofactors: heme
  Location: Membrane; Single-pass membrane protein
  Function: Cytochrome P450 monooxygenase; part of the gene cluster that mediates the biosynthesis of the phytotoxin tentoxin, an inhibitor the F1-ATPase activity of chloroplasts, resulting in chlorosis in sensitive plants (PubMed:27490569, PubMed:7881545). Tentoxin is a cyclic tetrapeptide that consists of four amino acid residues: glycine (Gly), alanine (Ala), leucine (Leu), and dehydrophenylalanine (DPhe) (PubMed:27490569, PubMed:7881545). In addition, both the Ala and DPhe residues are N-methylated (PubMed:27490569, PubMed:7881545). The nonribosomal peptide synthetase TES assembles tentoxin from the four substrate amino acids (PubMed:27490569). The adenylation domains of each of the 4 modules are responsible for the activation of Gly, Ala, Leu and DPhe, respectively (PubMed:27490569). In addition, the N-methyltransferase domains in the second and fourth modules of TES could be responsible for N-methylation of Ala and DPhe residues (PubMed:27490569). Finally, the condensation domain located in the termination module probably catalyzes the formation of the intramolecular macrocyclization and then the release of tentoxin (PubMed:27490569). The cytochrome P450 monooxygenase TES1 is predicted to be involved in the formation of DPhe (PubMed:27490569).
  Evidence for the pathway: experimental (PMID:27490569)
